RACK1: pathway-derived functional interactions
Reactome functional interaction network. Organism: Homo sapiens.

RACK1 acts on [activation, same complex, shared input] SRC.
RACK1 acts on [activation, shared input] RASA1.
RACK1 acts on [activation] PRKCD, PRKD1, TP63.
RACK1 acts on and is inhibited (-) by [activation, inhibition] STXBP4.
RACK1 inhibits (-) [inhibition, same complex, shared input] CHUK, IKBKB, IKBKG.
RACK1 inhibits (-) and is acted on by [activation, inhibition] CARM1, NCOA2.
RACK1 is acted on by [activation, same complex, shared input] AR, TNF, TNFRSF1A.
RACK1 is acted on by [activation] BIRC2, BIRC3, HRAS, RBCK1, RIPK1, RNF31, SHARPIN, TRADD, TRAF2.
RACK1 is acted on by [expression control] MYC, TAF1, YY1.
RACK1 is functionally linked, without direction, to [same complex, same reaction, shared input] SDC2.
RACK1 is functionally linked, without direction, to [same complex, shared input] GNB1, GNG2, GRB2, HIF1A, IGF1, IGF1R, NSMAF, RB1, SHC1, SMPD2, SMPD3, SOS1, TP73.
RACK1 is functionally linked, without direction, to [same complex] ELOB, ELOC, IRS1.
RACK1 is functionally linked, without direction, to [same reaction] CYLD, OPTN, SPATA2, TNFAIP3.
RACK1 is functionally linked, without direction, to [shared input] HSP90AA1.